# Betanodavirus coat protein
KEGG ortholog K27035
Symbol: s2gp1
